Pathway: ubiquinone biosynthesis
Organism: Alcanivorax borkumensis (strain ATCC 700651 / DSM 11573 / NCIMB 13689 / SK2)

Class: Cofactor biosynthesis

Member: 3-demethoxyubiquinol 3-hydroxylase, gene coq7 (ABO_2020), UniProt Q0VMY0, EC 1.14.99.60
  a 5-methoxy-2-methyl-3-(all-trans-polyprenyl)benzene-1,4-diol + AH2 + O2 = a 3-demethylubiquinol + A + H2O [RHEA:50908]
  Cofactors: Fe cation
  Location: Cell membrane; Peripheral membrane protein
  Function: Catalyzes the hydroxylation of 2-nonaprenyl-3-methyl-6-methoxy-1,4-benzoquinol during ubiquinone biosynthesis.
  Evidence for the pathway: by sequence model
Member: 4-hydroxybenzoate octaprenyltransferase, gene ubiA (ABO_0165), UniProt Q0VTA7, EC 2.5.1.39
  all-trans-octaprenyl diphosphate + 4-hydroxybenzoate = 4-hydroxy-3-(all-trans-octaprenyl)benzoate + diphosphate [RHEA:27782]
  Cofactors: Mg(2+)
  Location: Cell inner membrane; Multi-pass membrane protein
  Evidence for the pathway: by sequence model
Member: Probable chorismate pyruvate-lyase, gene ubiC (ABO_0164), UniProt Q0VTA8, EC 4.1.3.40
  chorismate = 4-hydroxybenzoate + pyruvate [RHEA:16505]
  Location: Cytoplasm
  Evidence for the pathway: by sequence model
Member: 3-octaprenyl-4-hydroxybenzoate carboxy-lyase, gene ubiD (ABO_2465), UniProt Q0VLN5, EC 4.1.1.98
  a 4-hydroxy-3-(all-trans-polyprenyl)benzoate + H(+) = a 2-(all-trans-polyprenyl)phenol + CO2 [RHEA:41680]
  Cofactors: prenylated FMN, Mn(2+)
  Location: Cell membrane; Peripheral membrane protein
  Function: Catalyzes the decarboxylation of 3-octaprenyl-4-hydroxy benzoate to 2-octaprenylphenol, an intermediate step in ubiquinone biosynthesis.
  Evidence for the pathway: by sequence model
